MNXR184271: deoxyribodipyrimidine photo-lyase

Reaction: hn + a dimer of adjacent 2'-deoxycytidines in DNA = two adjacent 2'-deoxycytidines in DNA
Not balanced or not checked.
Compounds:
- hn (MNXM162292; keggC:C00205)
- a dimer of adjacent 2'-deoxycytidines in DNA (MNXM744145; seedM:cpd33106), C18H22N6O16P3*2, charge -3, SMILES [*]OP(=O)([O-])OC[C@H]1O[C@@H]2C[C@@H]1OP(=O)([O-])OC[C@H]1O[C@H](C[C@@H]1OP(=O)([O-])O[*])N1C(=O)N=C(N)[C@H]3[C@H]4C(N)=NC(=O)N2[C@H]4[C@H]31
- two adjacent 2'-deoxycytidines in DNA (MNXM743819; metacycM:CPD-20735), C18H22N6O16P3*2, charge -3, SMILES [*]OP(=O)([O-])OC[C@H]1O[C@@H](N2C=CC(N)=NC2=O)C[C@@H]1OP(=O)([O-])OC[C@H]1O[C@@H](N2C=CC(N)=NC2=O)C[C@@H]1OP(=O)([O-])O[*]
EC numbers: 4.1.99.3 (deoxyribodipyrimidine photo-lyase)

The same reaction in each source database:
- ModelSEED rxn41843: hn + a dimer of adjacent 2'-deoxycytidines in DNA = two adjacent 2'-deoxycytidines in DNA
